Asbestos, Crocidolite (part 1 of 2)
Mus musculus, Comparative Toxicogenomics Database, MeSH D017638

Asbestos, Crocidolite results in decreased expression of mRNA:
- A4galt, Aasdhppt, Abca8b, Abcb1b, Abi2, Abi3bp, Abracl, Acbd5, Acer2, Acot8, Acox3, Acp3, Actr3, Acvr2a, Adam22, Adgre5, Adgrl3, Adgrl4, Adh5, Adh7, Aff3, Aff4, Agbl2, Agfg2, Ago2, Agpat4, Ahsa2, Ak3, Akap11, Akap13, Akap5, Akap8, Akap8l, Akr1c14, Alas2, Alb, Aldh1a7, Alg11, Alkbh8, Amelx, Amfr, Amy1, Anapc5, Angel2, Angpt1, Angpt4, Ankrd13c, Ankrd46, Anp32a, Anpep, Antxr1, Anxa1, Anxa3, Anxa5, Anxa7, Ap1s2, Ap3m1, Ap3s1, Ap5m1, Apcdd1, Apex1, Api5, Apoo, Appl1, Arf3, Arfgap2, Arfrp1, Arhgap1, Arhgap10, Arhgap12, Arhgap23, Arhgap26, Arhgap42, Arhgef3, Arhgef38, Arid2, Arid5b, Arl1, Arl15, Arl4a, Arl5a, Arl6ip1, Armcx5, Arnt, Arrdc3, Art3, Arv1, Asah1, Asb7, Ascc1, Aspn, Atf2, Atosa, Atp11a, Atp11b, Atp11c, Atp1b1, Atp2a2, Atp2b1, Atp5mc2, Atp5mj, Atp5pb, Atp8a1, Atraid, Atrnl1, Atxn2l, B3galnt1, B4galt4, Banp, Bbs7, Bcap31, Bcar3, Bcl2l1, Bend7, Bet1, Bgn, Bhlhb9, Birc6, Bmi1, Bmpr1a, Bnip3, Bnip3l, Boc, Borcs8, Bpifa1, Braf, Brap, Brox, Btf3l4, Btla, Bud31, C1galt1c1, C1s1, Cab39l, Cacna2d1, Cadm1, Calcoco1, Camk2d, Camsap1, Camta2, Cand1, Capn2, Capns1, Capza2, Cav1, Cav2, Cbll1, Cbx1, Cbx3, Cbx5 (PMID 29279043)
- Cbx7, Cc2d2a, Ccdc47, Ccdc50, Ccdc59, Ccdc68, Ccdc77, Ccdc85a, Ccdc88a, Ccdc91, Ccl21b, Ccng1, Ccpg1, Ccs, Cct4, Cd200, Cd22, Cd47, Cd55, Cdadc1, Cdc123, Cdc40, Cdc42, Cdc73, Cdk14, Cdk17, Cdkl5, Cdkn1c, Cdkn2aip, Cdo1, Ceacam1, Cecr2, Celf2, Cemip, Cenpc1, Cep104, Cep126, Cep162, Cep170, Cep295, Cep70, Cep85l, Ces2g, Cetn4, Cfap20, Cfh, Cflar, Cgrrf1, Chd9, Chka, Chtop, Ciao2a, Ciz1, Clasp2, Cldn7, Clec1a, Clec1b, Clec9a, Clic5, Clstn2, Cmas, Cnep1r1, Cnot7, Cnot8, Cntn6, Coil, Col5a2, Cop1, Copz1, Coq10b, Coq5, Coq7, Cox5b, Cox5b-ps, Cpeb4, Cpne3, Cpsf2, Cpsf3, Cr1l, Crbn, Crcp, Crebrf, Crispld2, Crlf3, Cryab, Cse1l, Csf1r, Csgalnact2, Csnk2a1, Csnk2b, Cstdc2, Cstf2, Ctcf, Ctla2a, Ctla2b, Ctnnbl1, Ctnnd1, Ctsh, Cul2, Cul4a, Cux1, Cyb561, Cyb5a, Cyb5b, Cyb5r1, Cybc1, Cycs, Cyld, Cyp2b10, Cyp2e1, Cyp2f2, Cyp4a31, Cyyr1, D3Ertd751e, Daam1, Dancr, Dazap2, Dbp, Dcaf10, Dcaf6, Dcn, Ddr2, Ddx24, Ddx6, Decr2, Dennd4c, Derl1, Des, Desi2, Dixdc1, Dmd, Dmtf1, Dmxl2, Dna2, Dnaja1, Dnajb13, Dnajc25, Dnajc3, Dnajc8, Dnajc9, Dnm1l, Dock1, Dock10, Dock7, Dock9, Dop1a, Dop1b, Dpp8, Dram2, Dtna (PMID 29279043)
- Dubr, Dvl3, Dynll1, Ebf1, Ece1, Ecm2, Ecpas, Eeig2, Eftud2, Eif3j2, Eif4enif1, Elac1, Elf2, Ell2, Elovl6, Elovl7, Eml1, Emsy, Enpp2, Ep300, Epb41l4a, Epb41l4b, Epg5, Epm2aip1, Eprs1, Ero1b, Erp44, Errfi1, Esm1, Etfbkmt, Exoc7, Exosc10, Extl2, Eya2, Ezh1, F2r, F3, Fam107a, Sir2l1, Fam161b, Fam171a1, Fam174a, Fam174b, Fam193a, Fam199x, Fam204a, Fam76b, Fam91a1, Fam98a, Fas, Fbxl3, Fbxl5, Fbxo38, Fbxo4, Fbxw11, Fcho2, Fchsd2, Fer, Fgg, Fhl1, Fibin, Filip1l, Fkbp1b, Fkbp7, Flt3l, Fmnl2, Fmo1, Fmo2, Fmo3, Fmr1, Fnbp1l, Fnip1, Foxa1, Foxk2, Foxo3, Foxp1, Frmd6, Fry, Fsd1l, Fuca2, Fundc2, Fxyd1, Gabarapl2, Gabpb2, Ganab, Gap43, Gas2, Gcc1, Gfpt2, Ggps1, Ghr, Gid8, Gk, Glcci1, Glmn, Glrx2, Gls, Glul, Gmfg, Gnao1, Gng11, Gngt2, Gnpda2, Golim4, Golph3, Golt1b, Gorasp2, Gpc4, Gpcpd1, Gpd1l, Gpr137b-ps, Gpr183, Gprc5a, Grap2, Gria1, Gria3, Gsta4, Gstz1, Gtf3c2, Gucy1a1, Gyg1, Gzmb, H2bc6, H2bc8, H2-Q1, H3f3a, Herc1, Herc2, Herpud1, Herpud2, Hgsnat, Hhip, Hibadh, Hif1a, Hlf, Hmbox1, Hmgb1, Hnmt, Hnrnpa1, Hnrnpab, Hnrnpc, Hnrnpd, Homer1, Hoxa7, Hpf1, Hpgd, Hras, Hsd11b1, Hsd17b4, Hsdl1 (PMID 29279043)
- Hspa12a, Hspe1, Htt, Huwe1, Hvcn1, Hycc2, Hykk, Icam2, Ier3, Ifi209, Ifi214, Ifit2, Ifitm1, Ift43, Ift70a1, Ighv14-2, Il7r, Ilkap, Ing1, Inmt, Inpp5b, Inpp5d, Inppl1, Ints12, Ints6, Ints7, Ints8, Ip6k2, Irak1bp1, Irak2, Irf1, Irf5, Itch, Itga1, Itgb1, Itsn2, Ivns1abp, Jade1, Jag1, Jmjd6, Kank4, Katna1, Katnbl1, Kdm1b, Kdm2b, Kdm3a, Kdm5b, Kidins220, Kif16b, Klf12, Klf13, Klf7, Klhl15, Klhl2, Klhl5, Klra4, Klra7, Klrb1a, Klrd1, Krit1, Kynu, Lamtor2, Lamtor3, Laptm4b, Larp4, Lars1, Lat, Lats2, Lbr, Lcmt1, Lcor, Ldaf1, Ldah, Lepr, Leprotl1, Letm2, Letmd1, Lifr, Lima1, Limch1, Lipg, Lmbrd2, Lmo7, Lox, Lpar6, Lrch2, Lrrc74b, Lrrfip1, Lrrk2, Lyrm1, Maco1, Maea, Magohb, Mamdc2, Map1lc3b, Map3k20, Map3k8, Mapk1, Mapk12, Mapk14, Mapre2, Marchf2, Marchf5, Marcks, Marf1, Mark3, Masp2, Mast4, Matn2, Mau2, Mbd1, Mbnl1, Mbtps1, Mcts1, Mcur1, Mdh1, Mdm2, Mea1, Meaf6, Med21, Med30, Med4, Med6, Med8, Mef2c, Mef2d, Mertk, Mettl3, Mettl5, Mfsd1, Mga, Mgat3, Mgat4a, Mgst1, Micall1, Mid1, Mief1, Miip, Mindy1, Mindy3, Mirt1, Mlkl, Mlx, Mmaa, Mmadhc, Mme, Mmp2, Mmp3, Mob1a, Mocs2 (PMID 29279043)
- Morn2, Mospd2, Mphosph8, Mrpl15, Mrpl35, Mrpl42, Mrpl48, Mrpl49, Mrps17, Mrps18c, Mrps33, Mrtfb, Ms4a4d, Ms4a6b, Ms4a6c, Msh3, Msl3, Msmp, Msn, Mtdh, Mterf3, Mtf1, Mtmr12, Mtmr7, Mtpn, Mtss1, Mup10, Mxd1, Mycbp, Myh10, Myl12a, Myl9, Myo1b, Naa20, Naa35, Nabp1, Nae1, Nanp, Ncapd3, Nceh1, Ncf4, Nckap1, Ncoa4, Ncor1, Ndfip1, Ndfip2, Ndst2, Ndufa1, Ndufa3, Ndufa6, Nebl, Nectin3, Nek5, Nek7, Nek9, Nemf, Nemp2, Nfia, Nfib, Nfya, Ngdn, Nipa2, Nipbl, Nipsnap2, Nkapd1, Nlk, Nnt, Nol4l, Nox4, Npr2, Nptn, Nr1d1, Nr1d2, Nras, Nrip1, Nsg2, Nsun6, Nt5e, Nudcd3, Nudt16l1, Nup88, Nxpe4, Nxt2, Ocrl, Ogn, Ogt, Orc3, Orc4, Orc5, Otub1, Otud6b, Oxsr1, Pafah1b1, Pak1ip1, Pals1, Pamr1, Papola, Pard3, Parp6, Patl1, Pbdc1, Pbrm1, Pcdh18, Pcdha4, Pcdha6, Pcmt1, Pcmtd1, Pcnx1, Pdcd4, Pde7a, Pdik1l, Pds5b, Pdzd2, Peg13, Per3, Pfdn1, Pfdn4, Pfkfb3, Pgm2l1, Pgrmc1, Phax, Phc1, Phf20l1, Phf21a, Phip, Phkb, Phldb2, Phlpp1, Phospho2, Phyh, Pid1, Piezo2, Pigbos1, Pigp, Pik3c2a, Pik3r1, Pikfyve, Pja1, Pkp4, Plagl1, Plcb4, Plek, Plekha1, Plekhf2, Plekhm3, Plgrkt, Plpbp, Plpp6, Plrg1, Pmaip1 (PMID 29279043)
- Poglut1, Polg, Polr1has, Polr2b, Polr3c, Polr3f, Pot1a, Pou2af1, Ppa2, Ppargc1a, Ppbp, Ppcdc, Ppip5k2, Ppm1b, Ppp1cc, Ppp1r16b, Ppp1r2, Ppp1r7, Ppp2cb, Ppp2r2d, Ppp4r1, Ppp4r4, Ppp6r3, Prepl, Prex2, Prkcb, Prkd3, Prkg2, Prmt2, Prpf39, Prps1l3, Prr14l, Psme4, Pspc1, Ptbp3, Ptgr1, Ptk2, Ptpn13, Ptpn14, Ptprk, Ptrh2, Pus3, Pxdc1, Qki, R3hdm1, Rab5a, Rai14, Rapgef4, Rapgef5, Rasa1, Rasa3, Rasal2, Rasef, Rasgef1b, Rassf5, Rb1, Rb1cc1, Rbm12b2, Rbm33, Rbms3, Rbpms, Rbsn, Rc3h2, Rcan1, Rcbtb1, Rcor3, Rdh11, Reck, Rel, Rela, Resf1, Retreg3, Rftn1, Rgs12, Rgs7bp, Rhobtb1, Rhot1, Ric1, Ripk1, Rlf, Rmc1, Rnasel, Rnf111, Rnf13, Rnf19a, Rnf25, Rnf32, Rnf34, Rnf38, Rnf4, Rnmt, Rnpc3, Rock2, Rpa1, Rpf1, Rpl10, Rpp30, Rprd2, Rps11, Rps13, Rps25, Rps27, Rps6ka3, Rrp12, Rsf1, Rsl24d1, Rsph3b, Rtca, Rtl8c, Runx1, Rybp, S100a11, Sacm1l, Sap30, Satb1, Sbf2, Scaf4, Scara5, Scarb2, Scel, Scg2, Schip1, Scn1b, Scnn1a, Scnn1g, Scyl2, Sdad1, Sdhb, Sec14l1, Selenok-ps1, Senp5, Senp6, Senp7, Serac1, Sertad2, Set, Setd2, Setdb1, Sfta3, Sgce, Sgip1, Sgms1, Sh3kbp1, Shb, Shld2, Shoc2, Shroom2, Sin3a, Sirpb1c, Ska2 (PMID 29279043)
- Skic8, Slamf7, Slc12a6, Slc16a7, Slc1a5, Slc25a17, Slc25a23, Slc25a24, Slc25a30, Slc25a37, Slc29a3, Slc31a2, Slc35a2, Slc35a5, Slc35b3, Slc35e2, Slc35f5, Slc38a2, Slc40a1, Slc6a2, Slc7a6, Slc9a6, Slf2, Slk, Slmap, Smad3, Smarcad1, Smc5, Smim14, Tzmp1, Smim7, Smndc1, Smu1, Snap23, Snap29, Snapc3, Snord35a, Snord61, Snrk, Snrnp27, Socs5, Sod2, Son, Sorbs1, Sp3, Sparc, Spata6, Spef2, Spg21, Sppl2a, Sra1, Srek1, Srpk1, Srpk2, Srr, Srsf10, Srsf11, Srsf3, Srsf6, Ss18, Ssbp1, Ssbp3, Ssr2, Ssu72, Ssx2ip, St3gal1, St3gal6, St6gal1, Stam, Stmn1, Stmn2, Stom, Strn3, Styx, Sub1, Sugt1, Sult1a1, Supt20, Supt3, Syncrip, Syne1, Taf1, Taf1b, Taf9b, Tango2, Tank, Tasor2, Tasp1, Tbc1d15, Tbc1d22a, Tbc1d31, Tbc1d9b, Tbca, Tbce, Tbx5, Tceal8, Tceanc2, Tcerg1, Tcf12, Tcf7l2, Tcn2, Tdp2, Tef, Tent5b, Tes, Tex11, Tfdp2, Tfec, Tfpi, Tgfb1i1, Tgfb2, Tgtp1, Thap12, Thoc1, Thoc2, Thra, Thumpd3, Tial1, Timm21, Tjp1, Tlr8, Tmbim1, Tmcc3, Tmem106b, Tmem140, Tmem14a, Tmem183a, Tmem204, Tmem219, Tmem231, Tmem248, Tmem47, Tmem62, Tmem64, Tmem71, Tmem9b, Tmf1, Tmlhe, Tmpo, Tmtc1, Tmx3, Tnfrsf13c, Tnks, Tnrc18, Tns2, Togaram1, Top2b, Topors, Tpd52, Tpp2 (PMID 29279043)
- Trib2, Trim35, Trip11, Trit1, Trmt1l, Trp53bp1, Trp53inp1, Trp53inp2, Tsc22d3, Tsen15, Tsix, Tsn, Tspan3, Tspan31, Tspyl2, Tstd3, Ttc3, Ttc33, Ttll7, Tuba1c, Txlng, Txndc5, Txnip, Tyw5, Ubap1, Ubap2l, Ube2d3, Ube4a, Ube4b, Ubl3, Ubqln1, Ubr7, Uchl3, Ucp2, Ugdh, Uggt2, Uhrf2, Use1, Usp14, Usp15, Usp16, Usp45, Usp46, Usp47, Uspl1, Vamp5, Vamp7, Vapa, Vcl, Vcpip1, Vegfd, Vopp1, Vps13b, Vps26b, Vps33b, Vps50, Vsnl1, Wdfy3, Wdr20, Wdr37, Wsb2, Wtap, Xkr6, Xpo1, Yipf1, Ythdc1, Ythdf1, Ywhaq, Yy2, Zbp1, Zbtb16, Zbtb4, Zc2hc1a, Zc3h12c, Zcchc14, Zcchc24, Zdhhc1, Zdhhc13, Zeb1, Zfp148, Zfp160, Zfp207, Zfp260, Zfp280d, Zfp281, Noazfp, Zfp366, Zfp384, Zfp420, Zfp433, Zfp51, Zfp52, Zfp62, Zfp646, Zfp68, Zfp697, Zfp715, Zfp763, Zfp772, Zfp787, Zfp800, Zfp809, Zfp931, Zfp942, Zfp945, Zfp950, Zfp961, Zfp974, Zfp975, Zfp976, Zfx, Zkscan3, Zmat1, Znhit6, Zranb2, Zup1, Zwint, Zyg11b (PMID 29279043)
- Adra2a, Bhlhe22, Cd247, Cux2, Dmap1, Fra10ac1, Hoxa11, Izumo3, Meis1, Pcbp2, Pih1d1, Rpl3, Rrm1, Sarnp, Saysd1, Tfap2c, Tkt, Zfp97 (PMID 19446018)
- Ccdc18, Lep, Mypn, Notch1, Nudt15, Or10w1, Or6c88, Robo1, Serpine1, Slco3a1, Slco5a1 (PMID 23917077)
- Cxcl5 (PMID 26839332)

Asbestos, Crocidolite results in increased expression of mRNA:
- Actn3, Adam33, Adgrl1, Adm, Agrn, Akt1s1, Amy2b, Anks1b, Aplp1, Apol11b, Arg1, Arg2, Arhgap9, Armc10, Armc3, Asphd1, Aym1, Bambi-ps1, Bax, Bend5, Bhlhe22, C1ra, Cacnb1, Cacnb4, Caln1, Ccl27a, Ccna2, Ccnd2, Ccnl2, Ccr5, Cd72, Cemip2, Cenpa, Cited1, Clca1, Clip1, Col9a3, Cope, Cox18, Cox8c, Crem, Crtam, Cul7, Cuta, Cyfip1, Cyp46a1, Cyp4a30b, D6Ertd527e, Dab1, Defb11, Defb2, Defb48, Defb9, Degs2, Depdc1b, Dio1, Dlgap1, Dmwd, Dnai2, Dock6, Dot1l, Dpcd, Dpp10, Dvl2, Egr2, Eif4e1b, Eln, Enkd1, Epn1, Ermp1, Eva1b, Evi5l, Exoc3l4, Fam131c, Fam3a, Fbxl14, Fgfr4, Fkbp6, Fmod, Foxd2os, Frmd8, Fthl17b, Fthl17c, Galnt11, Galnt17, Glis1, Glp2r, Gng7, Got1, Gpatch4, Gpr75, H2-T23, Hes5, Hmgcr, Hoxa11os, Htra2, Ifrd2, Igfbp2, Igh-VJ558, Il4i1b, Inhba, Irx5, Itpripl1, Kcnb1, Kctd18, Kif12, Kif23, Kirrel3, Krt12, Krtap19-4, Larp1b, Lcorl, Lgals7, Lhx4, Lin28b, Ltb4r2, Ly6h, Mageb16, Man1a, Map3k11, Med25, Mki67, Mmel1, Mospd3, Mthfr, Mug3-ps, Mx1, Mybpc3, Myo16, Myo18a, Naga, Nanog, Nol9, Nr5a1, Nrg1, Nt5c3b, Nudt16, Oard1, Oprm1, Or3a1c, Or4c126, Or52r1, Osbp2, Otub2, Pantr2, Pax6, Pbld1, Pcdh8, Pde7b, Pelp1 (PMID 29279043)
- Pgls, Pglyrp1, Pias4, Pitx3, Plekhh3, Pnmt, Ppfia3, Pramel51, Prl3b1, Prlhr, Prm3, Prom1, Prpf40b, Psap, Psen2, Psg21, Ptf1a, Ptprm, Ptpro, Pvalb, Rad51, Raet1e, Ranbp3, Rcc1l, Retnlg, Rfc3, Rfng, Rgs10, Rnft2, Rpl21, Rpl22, Rpl22l1, Scand1, Scn5a, Sema4g, Setd1b, Shank3, Siva1, Slc16a11, Slc16a5, Slc27a2, Slc6a13, Slirp, Slurp1, Smim1, Soat2, Sox10, Spata25, Spata32, Spire2, Spout1, Sprr2a3, Srrm4os, Sugp2, Sun1, Supt5, Sypl2, Syt2, Tcp11l1, Thoc3, Timeless, Tm7sf2, Tmed1, Tmem106c, Tmem134, Tmem150b, Tmem151a, Tmem19, Tmem191, Tmem259, Tmem266, Tnfaip8l1, Tnk1, Tox2, Tppp2, Trappc6b, Trpm1, Tspan18, Ttll8, Ttyh3, Tulp4, Uba7, Unc13a, Upk2, Usf2, Usp29, Vmn2r108, Vmn2r58, Wdr31, Wdr33, Wnk2, Xpo4, Zdhhc16, Zfand3, Zfp276 (PMID 29279043)
- Abca14, Abhd2, Akap8l, Anpep, Arl10, Arpp19, Aspscr1, Atat1, Atg3, Bach1, Barhl1, Btbd17, Calr3, Camk2n2, Ccdc182, Cd68, Cdk5rap1, Cherp, Cldn10, Cnnm2, Cog1, Commd9, Comtd1, Ddx3y, Dlx3, Dysf, Enc1, Epha4, Eps8, Ereg, Exosc6, Fancg, Gabra3, Get3, Gnb1, Hivep3, Hk1, Hnrnpa1, Htr5a, Id1, Ifitm7, Il1rap, Iqce, Irag1, Itsn1, Kbtbd11, Lalba, Larp6, Lmntd2, Lsm5, Mapk8, Mlana, Mvk, Myh3, Nfat5, Ngrn, Nkx1-2, Nr6a1, Nt5dc2, Olig1, P2rx1, Pah, Pck2, Pcmt1, Pcsk1n, Pcx, Pitpnb, Poc5, Prg2, Prmt3, Psmg3, Rbm3, Rep15, Retnla, Rgs5, Rnaseh2c, Rnf167, Shoc2, Slc1a3, Snrnp35, Sox3, Sptbn4, Srrm3, Syt5, Tacstd2, Tlcd1, Tmem101, Tmem51, Trim21, Trim54, Trim59, Tsfm, Ube2s, Uchl1, Ulk4, Urb1, Vps11, Xpo5, Ypel3, Zfp143, Zfp706, Zic4, Zmat3, Znhit2 (PMID 19446018)
- Ackr3, Adcy5, C4b, Ccl2, Ccl6, Ccl8, Ccl9, Chi3l1, Clu, Cnr1, Col12a1, Cpa2, Dmkn, Endou, Fgl1, Hp, Lamc2, Lbp, Lcn2, Lrg1, Mbp, Olr1, Osmr, P2ry6, Prl2c5, Runx1, Saa3, Sbsn, Serpina3g, Serpina3h, Serpina3i, Serpina3n, Slpi, Spp1, Steap4, Tmem176a, Trem2, Vsig10, Wt1 (PMID 23917077)
- Ccl24, Ccl3, Ccl4, Ccl5, Ccr1, Ccr3, Cd163, Cd34, Csf1, Csf1r, Cx3cl1, Cx3cr1, Cxcl10, Cxcl12, Cxcl16, Cxcl9, Cxcr3, Cxcr4, Cxcr6, Msln, Thy1 (PMID 29507420)
- Col1a1, Col3a1, H3f4, Il6 (PMID 18192500)
- Gclc, Gclm, Junb (PMID 15520183)
- Mmp12, Mmp13, Mmp7 (PMID 16574944)
- Cxcl1, Il1b (PMID 26839332)
- Fos, Jun (PMID 12154012)
- Hmox1, Nqo1 (PMID 26938529)
- Dusp1 (PMID 17322281)
- Fosl1 (PMID 14737115)
- Grem1 (PMID 17975199)
- Nos2 (PMID 11461780)
- Prl2c2 (PMID 9006111)
- Tnf (PMID 12160931)

Asbestos, Crocidolite results in increased expression of protein:
- Ccl3, Ccl4, Cxcl1, Il12b, Il13, Il1a, Il4 (PMID 29279043)
- Arg1, Ccl5, Csf2, Ifng, Il10, Vegfa (PMID 29507420)
- Ccl17, Ccl22, Ccl9, Chi3l1, Chil3, Chil4 (PMID 21135415)
- Acta2, Col1a1, Il18, Krt18, Vim (PMID 28056339)
- Hmgb1, Il1b, Il6, Tgfb1, Tnf (PMID 26678224)
- Csf3, Cxcl10, Il5 (PMID 26119930)
- Hmox1, Nqo1 (PMID 26938529)
- Hspa5, Trp53 (PMID 24918270)
- Mapk1, Mapk3 (PMID 12598305)
- Mmp2, Mmp9 (PMID 16574944)
- Prkca, Prkcz (PMID 12626342)
- Ccl2 (PMID 23917077)
- Dusp1 (PMID 17322281)
- Gclc (PMID 15520183)
- Grem1 (PMID 17975199)
- Nos2 (PMID 11461780)
- Prkcd (PMID 12057904)

Asbestos, Crocidolite affects the expression of mRNA:
- Arf3, Atp5pf, Elk4, Sema3f, Suclg2, Vstm2b (PMID 19446018)
- Asah2, Carmil1, Dip2a, Syn3, Zfp629 (PMID 29279043)
- Faf1 (PMID 19223589)
- Il6 (PMID 22293422)

Asbestos, Crocidolite results in increased phosphorylation of protein:
- Egfr, Mapk7, Src (PMID 14737115)
- Mapk1, Mapk3 (PMID 11306433)
- Akt1 (PMID 15897870)
- Creb1 (PMID 17322281)

Asbestos, Crocidolite results in increased activity of protein:
- Prkca, Prkcd, Prkcz (PMID 12626342)
- Casp3 (PMID 24130165)
- Egfr (PMID 15520183)
- Mpo (PMID 12160931)

Asbestos, Crocidolite affects the localization of protein:
- Aifm1 (PMID 15374964)
- Apex1 (PMID 12023366)
- Grem1 (PMID 17975199)
- Prkcd (PMID 12057904)

Asbestos, Crocidolite results in decreased phosphorylation of protein:
- Smad1, Smad5, Smad9 (PMID 17975199)
- Rb1 (PMID 15374964)

Asbestos, Crocidolite results in decreased expression of protein:
- Aco2 (PMID 24918270)
- Ccnd1 (PMID 15374964)
- Id1 (PMID 17975199)

Asbestos, Crocidolite results in increased secretion of protein:
- Hmgb1 (PMID 20616036)
- Il1b (PMID 18403674)
- Tnf (PMID 10486238)

Asbestos, Crocidolite results in increased cleavage of protein:
- Casp1 (PMID 18403674)
- Casp9 (PMID 12626342)

Asbestos, Crocidolite results in increased expression of protein modified form:
- Casp3, Casp9 (PMID 24918270)

Asbestos, Crocidolite affects the localization of protein modified form:
- Mapk1, Mapk3 (PMID 12598305)

Asbestos, Crocidolite affects the expression of protein:
- Rps6, S100a9 (PMID 21135415)

Asbestos, Crocidolite results in increased expression of:
- Timp1, Timp2 (PMID 16574944)

Asbestos, Crocidolite results in decreased expression of mRNA alternative form:
- Cdkn2a (PMID 19223589)

Asbestos, Crocidolite results in decreased expression of protein alternative form:
- Cdkn2a (PMID 19223589)

Asbestos, Crocidolite results in increased mutagenesis of gene alternative form:
- Cdkn2a (PMID 19223589)

Asbestos, Crocidolite analog results in increased expression of mRNA:
- Nos2 (PMID 9586808)

Asbestos, Crocidolite results in increased mutagenesis of exon:
- Trp53 (PMID 10992274)

Interactions in context:
- Asbestos, Crocidolite inhibits the reaction [SPARC gene mutant form results in increased expression of ABHD2 mRNA] (PMID 19446018)
- diphenyleneiodonium inhibits the reaction [Asbestos, Crocidolite affects the localization of APEX1 protein] (PMID 12023366)
- BAP1 gene mutant form results in increased susceptibility to Asbestos, Crocidolite (PMID 26119930)
- benzyloxycarbonyl-valyl-alanyl-aspartic acid analog inhibits the reaction [Asbestos, Crocidolite results in increased cleavage of CASP1 protein] (PMID 18403674)
- CASP1 protein affects the reaction [Asbestos, Crocidolite results in increased expression of IL18 protein] (PMID 28056339)
- [CASP1 protein affects the susceptibility to Asbestos, Crocidolite] which affects the expression of FGF2 protein (PMID 28056339)
- [CASP1 protein affects the susceptibility to Asbestos, Crocidolite] which affects the expression of TFPI2 protein (PMID 28056339)
- NLRP3 protein affects the reaction [Asbestos, Crocidolite results in increased cleavage of CASP1 protein] (PMID 18403674)
- PYCARD protein affects the reaction [Asbestos, Crocidolite results in increased cleavage of CASP1 protein] (PMID 18403674)
- Silicon Dioxide analog inhibits the reaction [Asbestos, Crocidolite results in increased cleavage of CASP1 protein] (PMID 18403674)
- Antigens, Polyomavirus Transforming promotes the reaction [Asbestos, Crocidolite results in increased activity of CASP3 protein] (PMID 24130165)
- OGG1 protein mutant form promotes the reaction [Asbestos, Crocidolite results in increased expression of CASP3 protein modified form] (PMID 24918270)
- rottlerin inhibits the reaction [Asbestos, Crocidolite results in increased cleavage of CASP9 protein] (PMID 12626342)
- CAT protein inhibits the reaction [Asbestos, Crocidolite results in increased phosphorylation of MAPK7 protein] (PMID 14737115)
- CDKN2A gene mutant form results in increased susceptibility to Asbestos, Crocidolite (PMID 21526190)
- CDKN2A mRNA alternative form affects the susceptibility to Asbestos, Crocidolite (PMID 19223589)
- [CDKN2A mRNA alternative form affects the susceptibility to Asbestos, Crocidolite] which affects the expression of FAF1 mRNA (PMID 19223589)
- MAP2K1 protein inhibits the reaction [Asbestos, Crocidolite results in increased expression of COL1A1 mRNA] (PMID 18192500)
- MAP2K1 protein inhibits the reaction [Asbestos, Crocidolite results in increased expression of COL3A1 mRNA] (PMID 18192500)
- N-(2-(4-bromocinnamylamino)ethyl)-5-isoquinolinesulfonamide inhibits the reaction [Asbestos, Crocidolite results in increased phosphorylation of CREB1 protein] (PMID 17322281)
- RTKI cpd inhibits the reaction [Asbestos, Crocidolite results in increased phosphorylation of CREB1 protein] (PMID 17322281)
- U 0126 inhibits the reaction [Asbestos, Crocidolite results in increased phosphorylation of CREB1 protein] (PMID 17322281)
- CYBA protein affects the reaction [Asbestos, Crocidolite results in increased secretion of IL1B protein] (PMID 18403674)
- Acetylcysteine inhibits the reaction [Asbestos, Crocidolite results in increased activity of EGFR protein] (PMID 15520183)
- EGFR protein promotes the reaction [Asbestos, Crocidolite results in increased expression of FOS mRNA] (PMID 12154012)
- EGFR protein promotes the reaction [Asbestos, Crocidolite results in increased expression of JUN mRNA] (PMID 12154012)
- 2-(2-amino-3-methoxyphenyl)-4H-1-benzopyran-4-one inhibits the reaction [Asbestos, Crocidolite results in increased expression of FOS mRNA] (PMID 14737115)
- Acetylcysteine inhibits the reaction [Asbestos, Crocidolite results in increased expression of FOS mRNA] (PMID 15520183)
- AG 1879 inhibits the reaction [Asbestos, Crocidolite results in increased expression of FOS mRNA] (PMID 14737115)
- Buthionine Sulfoximine promotes the reaction [Asbestos, Crocidolite results in increased expression of FOS mRNA] (PMID 15520183)
- [GCLC protein co-treated with GCLM protein] inhibits the reaction [Asbestos, Crocidolite results in increased expression of FOS mRNA] (PMID 15520183)
- Glutathione inhibits the reaction [Asbestos, Crocidolite results in increased expression of FOS mRNA] (PMID 15520183)
- RTKI cpd inhibits the reaction [Asbestos, Crocidolite results in increased expression of FOS mRNA] (PMID 12154012)
- 2-(2-amino-3-methoxyphenyl)-4H-1-benzopyran-4-one inhibits the reaction [Asbestos, Crocidolite results in increased expression of FOSL1 mRNA] (PMID 14737115)
- Acetylcysteine inhibits the reaction [Asbestos, Crocidolite results in increased expression of FOSL1 mRNA] (PMID 15520183)
- AG 1879 inhibits the reaction [Asbestos, Crocidolite results in increased expression of FOSL1 mRNA] (PMID 14737115)
- Buthionine Sulfoximine promotes the reaction [Asbestos, Crocidolite results in increased expression of FOSL1 mRNA] (PMID 15520183)
- [GCLC protein co-treated with GCLM protein] inhibits the reaction [Asbestos, Crocidolite results in increased expression of FOSL1 mRNA] (PMID 15520183)
- GCLM protein inhibits the reaction [Asbestos, Crocidolite results in increased expression of FOSL1 mRNA] (PMID 15520183)
- Glutathione inhibits the reaction [Asbestos, Crocidolite results in increased expression of FOSL1 mRNA] (PMID 15520183)
- [GCLC protein co-treated with GCLM protein] inhibits the reaction [Asbestos, Crocidolite results in increased expression of JUNB mRNA] (PMID 15520183)
- [GCLC protein co-treated with GCLM protein] inhibits the reaction [Asbestos, Crocidolite results in increased expression of JUN mRNA] (PMID 15520183)
- GCLM protein inhibits the reaction [Asbestos, Crocidolite results in increased expression of JUNB mRNA] (PMID 15520183)
- Asbestos, Crocidolite inhibits the reaction [SPARC gene mutant form results in increased expression of GUCY2E mRNA] (PMID 19446018)
- Asbestos, Crocidolite inhibits the reaction [SPARC gene mutant form results in increased expression of HCN2 mRNA] (PMID 19446018)
- Lignans inhibits the reaction [Asbestos, Crocidolite results in increased expression of HMGB1 protein] (PMID 26678224)
- secoisolariciresinol diglucoside promotes the reaction [Asbestos, Crocidolite results in increased expression of HMOX1 mRNA] (PMID 26938529)
- secoisolariciresinol diglucoside promotes the reaction [Asbestos, Crocidolite results in increased expression of HMOX1 protein] (PMID 26938529)
- OGG1 protein mutant form promotes the reaction [Asbestos, Crocidolite results in increased expression of HSPA5 protein] (PMID 24918270)
- [IFNG protein co-treated with Asbestos, Crocidolite] results in increased expression of NOS2 mRNA (PMID 9586808)
- Acetylcysteine inhibits the reaction [Asbestos, Crocidolite results in increased secretion of IL1B protein] (PMID 18403674)
- benzyloxycarbonyl-valyl-alanyl-aspartic acid analog inhibits the reaction [Asbestos, Crocidolite results in increased secretion of IL1B protein] (PMID 18403674)
- Deferoxamine inhibits the reaction [Asbestos, Crocidolite results in increased secretion of IL1B protein] (PMID 18403674)
- Lignans inhibits the reaction [Asbestos, Crocidolite results in increased expression of IL1B protein] (PMID 26678224)
- NLRP3 protein affects the reaction [Asbestos, Crocidolite results in increased secretion of IL1B protein] (PMID 18403674)
- PYCARD protein affects the reaction [Asbestos, Crocidolite results in increased secretion of IL1B protein] (PMID 18403674)
- TXN protein affects the reaction [Asbestos, Crocidolite results in increased secretion of IL1B protein] (PMID 18403674)
- Lignans inhibits the reaction [Asbestos, Crocidolite results in increased expression of IL6 protein] (PMID 26678224)
- MAP2K1 protein inhibits the reaction [Asbestos, Crocidolite results in increased expression of IL6 mRNA] (PMID 18192500)
- Asbestos, Crocidolite inhibits the reaction [SPARC gene mutant form results in increased expression of ITSN1 mRNA] (PMID 19446018)
- 2-(2-amino-3-methoxyphenyl)-4H-1-benzopyran-4-one inhibits the reaction [Asbestos, Crocidolite results in increased expression of JUN mRNA] (PMID 14737115)
- Acetylcysteine inhibits the reaction [Asbestos, Crocidolite results in increased expression of JUN mRNA] (PMID 15520183)
